Relations of Homo sapiens AATK in PhosphoSitePlus, through Pathway Commons

AATK controls phosphorylation of TP53 [PMID 15659650, 18812399, 19819244, 19933256, 21317290, 35902728].